Curated chemical-gene interactions, Comparative Toxicogenomics Database
Organism: Mus musculus

Interactions in context:
- the compound inhibits the reaction [[trimethyltin chloride results in increased abundance of trimethyltin] which results in increased expression of HSD11B1 mRNA] (PMID 30993381)
- the compound inhibits the reaction [[trimethyltin chloride results in increased abundance of trimethyltin] which results in increased expression of IL6 mRNA] (PMID 30993381)

Compound: LY 290042 (MeSH C549075)
